2,4-DB: biotransformation pathway (enviPath, EAWAG-SOIL)

The route of degradation of 2,4-DB under aerobic laboratory conditions was investigated in two studies. The aerobic half-life calculated from the data was between 1 and 23 days. The volatile radioactivity was confirmed (>90%) to be carbon dioxide, which was one of the major degradation products of the aerobic metabolism. 2,4-DB thus, mineralised to a large extent. Degradation of 2,4-DB resulted in the formation of one major degradation product, 2,4-D, with a half-life of 1 to 38 days. The degradation products 2,4-DCP, 2,4-DB-OH and the unknown component (2,4-DB methyl ester) were only observed as minor metabolites. Therefore, it can be assumed that these products are of transient nature. The proposed pathway indicates that 2,4-DCP is only formed from 2,4-D. According to the RMS, there are indications that the hypothesis of 2,4-DCP being formed directly out of 2,4-DB may not be excluded without adequate justification.